EC 6.2.1.59: long-chain fatty acid adenylase/transferase FadD26 (BRENDA)
MetaCyc pathways: dimycocerosyl phthiocerol biosynthesis; dimycocerosyl triglycosyl phenolphthiocerol biosynthesis

Simeone, R; Léger, M.; Constant, P.; Malaga, W.; Marrakchi, H.; Daffé, M.; Guilhot, C.; Chalut, C. Delineation of the roles of FadD22, FadD26 and FadD29 in the biosynthesis of phthiocerol dimycocerosates and related compounds in Mycobacterium tuberculosis (2010), FEBS J., 277, 2715-2725 .
Organisms: Mycobacterium tuberculosis variant bovis
Protein: A0A0H3M8A6
Natural substrates and products: a long-chain fatty-acyl adenylate ester + holo-[(phenol)carboxyphthiodiolenone synthase] -> AMP + a long-chain acyl-[(phenol)carboxyphthiodiolenone synthase]; ATP + a long-chain fatty acid -> diphosphate + a long-chain fatty-acyl adenylate ester; ATP + a long-chain fatty acid + holo-[(phenol)carboxyphthiodiolenone synthase] -> AMP + diphosphate + a long-chain acyl-[(phenol)carboxyphthiodiolenone synthase]; in vivo, FadD26 specificallyactivates C22-24 fatty acyl chains that are loaded onto phenolcarboxyphthiodiolenone synthase PpsA for the formation of the phthiocerol chain, but FadD26 is not required for the production of phenolic glycolipids
Substrates and products: in vivo, FadD26 specifically activates C22-24 fatty acyl chains that are loaded onto phenolcarboxyphthiodiolenone synthase PpsA for the formation of the phthiocerol chain, but FadD26 is not required for the production of phenolic glycolipids
Function: physiological function (FadD26 is required for the production of phthiodiolone dimycocerosates but not of phenolic glycolipids. Disruption of FadD26 in Mycobacterium bovis BCG abolishes the production of phthiocerol dimycocerosate (DIM A) and of phthiodiolone dimycocerosate (DIM B))

Vergnolle, O.; Chavadi, S.S.; Edupuganti, U.R.; Mohandas, P.; Chan, C.; Zeng, J.; Kopylov, M.; Angelo, N.G.; Warren, J.D.; Soll, C.E.; Quadri, L.E. Biosynthesis of cell envelope-associated phenolic glycolipids in Mycobacterium marinum (2015), J. Bacteriol., 197, 1040-1050 .
Organisms: Mycobacterium marinum, Mycobacterium marinum BAA-535
Protein: fadD26 (B2HIN2) [Mycobacterium marinum, Mycobacterium marinum BAA-535]
Substrates and products: a long-chain fatty-acyl adenylate ester + holo-[(phenol)carboxyphthiodiolenone synthase] -> AMP + a long-chain acyl-[(phenol)carboxyphthiodiolenone synthase] [Mycobacterium marinum, Mycobacterium marinum BAA-535]; ATP + a long-chain fatty acid -> diphosphate + a long-chain fatty-acyl adenylate ester [Mycobacterium marinum, Mycobacterium marinum BAA-535]; ATP + a long-chain fatty acid + holo-[(phenol)carboxyphthiodiolenone synthase] -> AMP + diphosphate + a long-chain acyl-[(phenol)carboxyphthiodiolenone synthase] [Mycobacterium marinum, Mycobacterium marinum BAA-535]
Function: physiological function (PpsA, the first-acting enzyme of a multisubunit noniterative polyketide synthase system is loaded with fatty acids by specific fatty acyl-AMP ligase FadD26 for biosynthesis of phthiocerol dimycocerosates. Deletion of fadD26 produces selective loss of phthiocerol dimycocerosates) [Mycobacterium marinum]

Infante, E.; Aguilar, L.D.; Gicquel, B.; Pando, R.H. Immunogenicity and protective efficacy of the Mycobacterium tuberculosis fadD26 mutant (2005), Clin. Exp. Immunol., 141, 21-28 .
Organisms: Mycobacterium tuberculosis, Mycobacterium tuberculosis MT103
Function: physiological function (a FadD26 mutant has impaired synthesis of phthiocerol dimycocerosates and is attenuated in BALB/c mice. The FadD26 mutant induces less pneumonia and larger delayed-type hypersensitivity reactions. It induces lower but progressive production of interferon-gamma, interleukin-4 and tumour necrosis factor-alpha. Used as a subcutaneous vaccine, the mutant induces a higher level of protection than does strain Bacille Calmette-Guérin (BCG). There is less tissue damage (pneumonia) and lower colony-forming units in the mice vaccinated with the FadD26 mutant compared to the findings in mice vaccinated with BCG) [Mycobacterium tuberculosis]
Application: medicine (a FadD26 mutant has impaired synthesis of phthiocerol dimycocerosates and is attenuated in BALB/c mice. The FadD26 mutant induces less pneumonia and larger delayed-type hypersensitivity reactions. It induces lower but progressive production of interferon-gamma, interleukin-4 and tumour necrosis factor-alpha. Used as a subcutaneous vaccine, the mutant induces a higher level of protection than does strain Bacille Calmette-Guérin (BCG). There is less tissue damage (pneumonia) and lower colony-forming units in the mice vaccinated with the FadD26 mutant compared to the findings in mice vaccinated with BCG) [Mycobacterium tuberculosis]
Names used: FadD26 [Mycobacterium tuberculosis]

Hernandez Pando, R.; Shin, S.J.; Clark, S.; Casonato, S.; Zambrano, M.B.; Kim, H.; Boldrin, F.; Mata Espinoza, D.; Provvedi, R.; Arbues, A.; Marquina Castillo, B.; Cioetto Mazzabo, L.; Barrios Payan, J.; Martin, C.; Cho, S.N.; Williams, A.; Manganelli, R. Construction and characterization of the double unmarked Mycobacterium tuberculosis mutant sigE/fadD26 as a vaccine candidate (2019), Infect. Immun., 88, e00496 .
Organisms: Mycobacterium tuberculosis variant bovis
Protein: A0A0H3M8A6
Application: medicine (a SigE/FadD26 double mutant is more attenuated and more efficacious than wild-type strain BCG BCG in a mouse model of infection, and equivalent to BCG in a Guinea pig model of infection)

Azad, A.; Sirakova, T.; Fernandes, N.; Kolattukudy, P. Gene knockout reveals a novel gene cluster for the synthesis of a class of cell wall lipids unique to pathogenic mycobacteria (1997), J. Biol. Chem., 272, 16741-16745 .
Organisms: Mycobacterium tuberculosis variant bovis
Function: physiological function (mutants lacking the Pps1-5 gene cluster are not able to produce phenolphthiocerol derivative, mycoside B, or phthiocerol dimycocerosates)